Organism: Homo sapiens

Reactions catalysed:
5-hydroxytryptamine receptor 4 + Guanosine triphosphate => 5-hydroxytryptamine receptor 4 + Guanosine diphosphate + Guanine nucleotide-binding protein gamma-beta + Guanine nucleotide-binding protein alpha

Subunits:
Guanine nucleotide-binding protein G(s) subunit alpha isoforms short (GNAS, UniProt P63092). Guanine nucleotide-binding proteins (G proteins) are involved as modulators or transducers in various transmembrane signaling systems. The G(s) protein is involved in hormonal regulation of adenylate cyclase:it activates the cyclase in response to beta-adrenergic stimuli
Guanine nucleotide-binding protein G(T) subunit gamma-T1 (GNGT1, UniProt P63211). Guanine nucleotide-binding proteins (G proteins) are involved as a modulator or transducer in various transmembrane signaling systems. The beta and gamma chains are required for the GTPase activity, for replacement of GDP by GTP, and for G protein-effector interaction.
Guanine nucleotide-binding protein G(I)/G(S)/G(T) subunit beta-1 (GNB1, UniProt P62873). Guanine nucleotide-binding proteins (G proteins) are involved as a modulator or transducer in various transmembrane signaling systems. The beta and gamma chains are required for the GTPase activity, for replacement of GDP by GTP, and for G protein-effector interaction.

Enzyme or complex: Guanine nucleotide-binding protein alpha-beta-gamma